Pathway figure: NLRP6 inflammasome in health and disease
Paper: The NLRP6 inflammasome in health and disease. Laxman Ghimire, et al. Mucosal Immunol. ;13(3):388-398. PMC7493825, F3
Candidate Homo sapiens genes, from OCR of the figure and alias matching: TLR1, MUC2, MYD88, NLRP6

Caption: Bacteria-derived TLR agonists such as LPS, lipid A, and flagellin activate the Myd88-ROS pathway to activate the NLRP6 inflammasome in sentinel goblet cells. Activated NLRP6 facilitates the exocytosis of muc2 from goblet cells to form a physical barrier above the epithelium. In steady-state condition, microbiota such as Muribaculaceae and genus Adlercrutzia contribute to “impenetrable” inner mucus layer phenotype. The decrease in abundance of such microbiota could led to “penetrable” inner mucus layer characterized by a dysfunctional inner mucus layer. ROS: reactive oxygen species; LPS: lipopolysaccharides.
